Relations of Homo sapiens SLC7A11 in HumanCyc, through Pathway Commons
These relations were computed from reaction records, so a cited paper may support only one of the underlying steps.

SLC7A11 catalyses a step that follows the step catalysed by AADAT [PMID 7358676, 12126930, 18620547]; AASS [PMID 235294, 1169916, 7358676, 10775527]; ABAT [PMID 7358676, 7851425, 11238307]; ALDH4A1 [PMID 3944130, 7358676, 8621661, 22516612]; ASNS [PMID 2564390, 2886907, 7358676, 11417227, 14770310, 15151999]; BCAT1 [PMID 6933702, 7358676, 9165094, 11417227, 14770310, 15151999 and 1 more]; BCAT2 [PMID 6933702, 7358676, 11170829]; CAD [PMID 19472, 4684686, 7358676, 8619816, 11417227, 14770310 and 1 more]; CISD1 [PMID 7358676, 36194135]; CTPS1 [PMID 7358676, 10899599, 11417227, 15151999, 16179339, 16820675]; CTPS2 [PMID 7358676, 10899599, 11417227, 14770310, 15151999, 16179339 and 1 more]; FTCD [PMID 7358676, 7901203, 10773664, 11417227, 12815595, 14770310 and 1 more]; GFPT1 [PMID 1460020, 7358676, 10198162, 11417227, 11842094, 14770310 and 2 more]; GFPT2 [PMID 1460020, 7358676, 10198162, 11417227, 11842094, 14770310 and 2 more]; GGT5 [PMID 9080, 19463, 2573352, 7358676, 8813074, 11417227 and 6 more]; GLS [PMID 7358676, 10719215]; GLS2 [PMID 7358676, 17267261]; GMPS [PMID 7358676, 7706277, 8089153, 11417227, 14770310, 15151999 and 1 more]; GOT1 [PMID 2225456, 2241899, 3346220, 6930651, 7113743, 7358676 and 7 more]; GOT1L1 [PMID 7358676]; GOT2 [PMID 7358676, 17442055, 21998747]; GPT [PMID 1931970, 7358676, 11863375, 14770310]; GPT2 [PMID 7358676, 11863375, 14770310]; KYAT1 [PMID 7358676, 8908429, 10559215, 10756023, 13357462, 14770310 and 2 more]; KYAT3 [PMID 7358676].
SLC7A11 catalyses a step that follows the step catalysed by NADSYN1 [PMID 7358676, 11417227, 12547821, 14770310, 15151999]; OPLAH [PMID 7358676, 9516961, 9751079, 11417227, 14770310, 15151999 and 1 more]; PFAS [PMID 7358676, 8110788, 11417227, 15151999, 18388293]; PPAT [PMID 762062, 4348202, 4726295, 7358676, 8106516, 8380692 and 5 more]; PSAT1 [PMID 7358676, 12633500]; SLC1A1 [PMID 7358676, 7914198, 11242046, 11417227, 14530974, 14770310 and 3 more]; SLC1A2 [PMID 7358676, 7521911, 11242046, 11417227, 14530974, 14730707 and 4 more]; SLC1A3 [PMID 7358676, 11242046, 11417227, 14730707, 15151999, 16116111 and 1 more]; SLC1A6 [PMID 7358676, 11242046, 11417227, 14530974, 14770310, 15151999 and 2 more]; TAT [PMID 6128088, 7358676, 7999802, 11417227, 15151999, 16602095 and 2 more].
SLC7A11 catalyses a step that precedes the step catalysed by SLC1A1 [PMID 7358676, 7914198, 11242046, 11417227, 14530974, 14770310 and 3 more]; SLC1A2 [PMID 7358676, 7521911, 11242046, 11417227, 14530974, 14730707 and 4 more]; SLC1A3 [PMID 7358676, 11242046, 11417227, 14730707, 15151999, 16116111 and 1 more]; SLC1A6 [PMID 7358676, 11242046, 11417227, 14530974, 14770310, 15151999 and 2 more].
SLC7A11 controls transport of the chemical L-glutamate(1-) [PMID 7358676, 11417227, 14770310, 15151999].
SLC7A11 is in a complex with SLC3A2 [PMID 11417227, 14681455, 34880232, 36830670].